Caption: The biosynthetic pathway consists of three modules: M-I includes atoB, mvaS and mvaE; M-II includes mvk, pmd and ipk; M-III includes idi, ispA and CcBOS. Dashed arrows indicate multiple enzymatic steps. The enzymes encoded by these genes are as follows: atoB, acetyl-CoA acetyltransferase; mvaS, HMG-CoA synthase; mvaE, HMG-CoA reductase; mvk, mevalonate kinase; pmd, phosphomevalonate decarboxylase; ipk, isopentenyl phosphate kinase; idi, isopentenyl diphosphate isomerase; ispA, farnesyl pyrophosphate synthase; CcBOS, (-)-α-bisabolol synthase; gltA, citrate synthase; acnAB, aconitate hydratase; icd, isocitrate dehydrogenase; sucAB, α-ketoglutarate dehydrogenase; sucCD, succinyl-CoA synthetase; sdh, succinate dehydrogenase; fum, fumarase; madh, malate dehydrogenase; slaA, α-acetolactate decarboxylase; poxB, pyruvate dehydrogenase; ldhA, d-lactate dehydrogenase; adhE, aldehyde/alcohol dehydrogenase; pflB, pyruvate formate lyase; pdh,pyruvate dehydrogenase. Metabolite abbreviations: G6P, glucose-6-phosphate; PEP, phosphoenolpyruvate; HMG-CoA, 3-hydroxy-3-methylglutaryl coenzyme A; MVA, mevalonate; MVAP, phosphomevalonate; IP, isopentenyl phosphate; IPP, isopentenyl diphosphate; DMAPP, dimethylallyl diphosphate; GPP, geranyl diphosphate. Transcription factors encoded by genes: iclR encodes isocitrate lyase repressor; arcA encodes aerobic respiration control protein A. Genes targeted for knockout are highlighted in red cross, and the effects of knocking out arcA and iclR genes on the metabolic pathway are shown with up-down triangles
Paper: Antibiotic-free high-yield (-)-α-bisabolol production in Serratia marcescens via metabolic engineering and genomic integration of mevalonate pathway genes. Wei Li, et al. Synth Syst Biotechnol. 2026 Jun;12(NA). PMC12804117, F3
Pathway figure: Biosynthetic pathway consists of three modules: M-I includes atoB, mvaS and mvaE; M-II includes mvk, pmd and ipk; M-III includes idi, ispA and CcBOS
